Organism: Homo sapiens
Source: iPTMnet

Substrates (phosphorylation sites) (9):
- BDKRB2 (bradykinin receptor B2): S366 (HPRD); S373 (HPRD); S375 (HPRD); PMID 11517230
- FPR1 (formyl peptide receptor 1): S328 (HPRD); S332 (HPRD); S338 (HPRD); T329 (HPRD); T331 (HPRD); T334 (HPRD); T336 (HPRD); T339 (HPRD); PMID 7836371
- RPLP2 (ribosomal protein lateral stalk subunit P2): S102 (HPRD); S105 (HPRD); PMID 12379128, 14997482, 16565220, 18212344, 18452278, 18669648, 18691976, 19691289, 20068231, 20166139, 20230923, 14729942
- OPRD1 (opioid receptor delta 1): S363 (HPRD); T358 (HPRD); T361 (HPRD); PMID 11040053
- MC4R (melanocortin 4 receptor): S329 (HPRD); S330 (HPRD); T312 (HPRD); PMID 12639913
- SNCA (synuclein alpha): S129 (HPRD); PMID 10617630, 10852916
- OPRM1 (opioid receptor mu 1): S358 (HPRD); T356 (HPRD); PMID 12123746
- ADRA2A (adrenoceptor alpha 2A): S311 (HPRD); S312 (HPRD); S313 (HPRD); S314 (HPRD); PMID 7876239, 19651622
- PDE6G (phosphodiesterase 6G): T62 (HPRD); PMID 12624098

Enzyme: ADRBK1 (G protein-coupled receptor kinase 2)
